# Losartan
KEGG compound C07072

[Properties]
  Formula: C22H23ClN6O
  Exact mass: 422.1622
  Mol weight: 422.91

[Comment]
  Same as: D08146

[Cross-references]
  CAS: 114798-26-4
  PubChem: 9283
  PDB-CCD: LSN[PDBj]
  NIKKAJI: J276.444J
